A KEGG ortholog group

## Functional classification
  KEGG Orthology (KO) > Not Included in Pathway or Brite > Unclassified: metabolism > Enzymes with EC numbers

The ortholog described above: GSH-dependent disulfide-bond oxidoreductase
KEGG ortholog K11209
Symbol: yghU, yfcG
EC: 1.8.4.-

## Genes in model organisms
  Escherichia coli K-12 MG1655: yfcG, yghU
  Pseudomonas aeruginosa PAO1: PA1033, PA1185, PA1623

## Cross-references
  COG: COG0625

## References
  Stourman NV et al. Structure and function of YghU, a nu-class glutathione transferase related to YfcG from Escherichia coli. Biochemistry 50:1274-81 (2011) doi:10.1021/bi101861a
